Diethyldithiocarbamic acid
KEGG compound C19150

Properties
Formula: C5H11NS2
Exact mass: 149.0333
Mol weight: 149.28

Classification
Risk category of Japanese OTC drugs > Second-class OTC drugs > Inorganic and organic chemicals > Diethyldithiocarbamate

Cross-references
CAS: 147-84-2
PubChem: 124489822
ChEBI: 144353
PDB-CCD: DCD[PDBj]
